2-hydroxyamino-1-methyl-6-phenylimidazo(4,5-b)pyridine
Oryctolagus cuniculus, Comparative Toxicogenomics Database, MeSH C060533

Interactions in context:
- NAT2 protein results in increased acetylation of 2-hydroxyamino-1-methyl-6-phenylimidazo(4,5-b)pyridine (PMID 28536864)
